# The NhaD Na+:H+ Antiporter (NhaD) Family (TC 2.A.62)

Transporter Classification Database family. Class 2: Electrochemical Potential-driven Transporters; subclass 2.A: Porters (uniporters, symporters, antiporters). Superfamily: IT Superfamily. 7 transport systems.

2.A.62.1.1  NhaD Na+/H+ antiporter Bacteria NhaD of Vibrio parahaemolyticus
  Substrates: sodium(1+)
  Protein: nhaD (O66163) - Na(+)/H(+) antiporter NhaD - Vibrio parahaemolyticus - 11 TMS - Cell inner membrane / Multi-pass membrane protein
  PMIDs: 9518619
  Pfam: PF03600

2.A.62.1.2  NhaD Na+(Li+)/H+ antiporter (Liu et al., 2005). AaNhaD is from the soda lake alkaliphile, Alkalimonas amylolytica, is crucial for the bacterium's resistance to salt/alkali stresses (Zhong et al. 2012).
  Example: NhaD of Alkalimonas amylolytica (AAX63482) [Proteobacteria]
  Substrates: lithium(1+), sodium(1+), hydron
  Protein: nhaD (Q56EB3) - Na(+)/H(+) antiporter NhaD - Alkalimonas amylolytica - 14 TMS - Cell membrane / Multi-pass membrane protein
  PMIDs: 14986177, 16267283
  Pfam: PF03600

2.A.62.1.3  Chloroplast Na+/H+ antiporter of 582 aas, NhaD (Barrero-Gil et al. 2007). Mediates ionic homeostasis in chloroplasts from red algae to flowering plants ((Barrero-Gil et al. 2007).
  Example: NhaD of Physcomitrella patens (Moss) [Plants]
  Substrates: sodium(1+), hydron
  Protein: LOC112289866 (A5PGV3) - Putative Na+/H+ antiporter - Physcomitrella patens subsp. patens (Moss) - 11 TMS

2.A.62.1.4  Na+/H+ antiporter, NhaD of 495 aas; involved in the response to salt stress and adaptation to a marine environment (Kurz et al. 2006).
  Example: NhaD of the halophilic eubacterium, Halomonas elongata [Proteobacteria]
  Substrates: sodium(1+), hydron
  Protein: nhaD (E1VBT7) - Na(+)/H(+) antiporter NhaD - Halomonas elongata (strain ATCC 33173 / DSM 2581 / NBRC 15536 / NCIMB 2198 / 1H9) - 14 TMS - Cell inner membrane / Multi-pass membrane protein

2.A.62.1.5  Sodium/proton antiporter, NhaD1, of 488 aas and 14 TMSs. Two NhaD homologues that catalyze Na+/H+ antiport were identified from this halotolerant and alkaliphilic strain isolated from sodium enriched black liquor. They exhibit 72% identity and have similar binding affinities for Na+ and Li+, while having different pH profiles. Ha-NhaD1 was active at pH 6.0 and most active at pH 8.0-8.5, whereas Ha-NhaD2 lacked activity at pH 6.0 but exhibited maximal activity at pH 9.5 or higher. Residues involved in transport were identified (Cui et al. 2016).
  Example: NhaD1 of Halomonas sp. Y2
  Substrates: lithium(1+), sodium(1+)
  Protein: ANA11559.1 - NhaD type Na+/H+ antiporter - Halomonas sp. Y2 - 14 TMS

2.A.62.1.6  Na+ or Li+/H+ antiporter, NhaD, of 477 aas and 14 TMSs. It extrudes Na+ or Li+ in exchange for H+ (Dzioba et al. 2002). Residues important for function have been identified (Ostroumov et al. 2002; Habibian et al. 2005).
  Example: Bacteria Proteobacteria NhaD of Vibrio cholerae
  Protein: nhaD (A5F120) - Na(+)/H(+) antiporter NhaD - Vibrio cholerae serotype O1 (strain ATCC 39541 / Classical Ogawa 395 / O395) - 13 TMS - Cell inner membrane / Multi-pass membrane protein

2.A.62.1.7  NhaD homologue of 400 aas and 11 TMSs
  Example: Bacteria Proteobacteria NhaD of Hyphomicrobium zavarzinii
  Substrates: sodium(1+), proton
  Protein: WP_020086767.1 - hypothetical protein - Hyphomicrobium zavarzinii - 10 TMS